RHEA:24336: a carboxylate + ATP + CoA = an acyl-CoA + AMP + diphosphate

Left side:
- a carboxylate [carboxylic acid anion]: CHEBI:29067; formula CO2R, charge -1; SMILES [1*]C(=O)[O-]
- ATP [ATP(4−)]: CHEBI:30616; formula C10H12N5O13P3, charge -4; SMILES Nc1ncnc2c1ncn2[C@@H]1O[C@H](COP(=O)([O-])OP(=O)([O-])OP(=O)([O-])[O-])[C@@H](O)[C@H]1O
- CoA [coenzyme A(4−)]: CHEBI:57287; formula C21H32N7O16P3S, charge -4; SMILES CC(C)(COP(=O)([O-])OP(=O)([O-])OC[C@H]1O[C@@H](n2cnc3c(N)ncnc32)[C@H](O)[C@@H]1OP(=O)([O-])[O-])[C@@H](O)C(=O)NCCC(=O)NCCS
Right side:
- an acyl-CoA [acyl-CoA(4−)]: CHEBI:58342; formula C22H31N7O17P3SR, charge -4; SMILES [1*]C(=O)SCCNC(=O)CCNC(=O)[C@H](O)C(C)(C)COP(=O)([O-])OP(=O)([O-])OC[C@H]1O[C@@H](n2cnc3c(N)ncnc32)[C@H](O)[C@@H]1OP(=O)([O-])[O-]
- AMP [adenosine 5'-monophosphate(2−)]: CHEBI:456215; formula C10H12N5O7P, charge -2; SMILES Nc1ncnc2c1ncn2[C@@H]1O[C@H](COP(=O)([O-])[O-])[C@@H](O)[C@H]1O
- diphosphate [diphosphate(3−)]: CHEBI:33019; formula HO7P2, charge -3; SMILES O=P([O-])([O-])OP(=O)([O-])O
Reaction SMILES (left to right): [1*]C(=O)[O-].NC1=NC=NC2=C1N=CN2[C@@H]1O[C@H](COP(=O)([O-])OP(=O)([O-])OP(=O)([O-])[O-])[C@@H](O)[C@H]1O.CC(C)(COP(=O)([O-])OP(=O)([O-])OC[C@H]1O[C@@H](N2C=NC3=C2N=CN=C3N)[C@H](O)[C@@H]1OP(=O)([O-])[O-])[C@@H](O)C(=O)NCCC(=O)NCCS>>[1*]C(=O)SCCNC(=O)CCNC(=O)[C@H](O)C(C)(C)COP(=O)([O-])OP(=O)([O-])OC[C@H]1O[C@@H](N2C=NC3=C2N=CN=C3N)[C@H](O)[C@@H]1OP(=O)([O-])[O-].NC1=NC=NC2=C1N=CN2[C@@H]1O[C@H](COP(=O)([O-])[O-])[C@@H](O)[C@H]1O.O=P([O-])([O-])OP(=O)([O-])O
Status: approved, chemically balanced.
Comment: Multi-step reaction: RHEA:56896 and RHEA:56904
General form of 51 reaction(s):
- benzoate + ATP + CoA = benzoyl-CoA + AMP + diphosphate (RHEA:10132)
- anthranilate + ATP + CoA = anthraniloyl-CoA + AMP + diphosphate (RHEA:10828)
- a dicarboxylate + ATP + CoA = omega-dicarboxyl-CoA + AMP + diphosphate (RHEA:14289)
- acetoacetate + ATP + CoA = acetoacetyl-CoA + AMP + diphosphate (RHEA:16117)
- 2-succinylbenzoate + ATP + CoA = 2-succinylbenzoyl-CoA + AMP + diphosphate (RHEA:17009)
- 2-furoate + ATP + CoA = 2-furoyl-CoA + AMP + diphosphate (RHEA:19269)
- (E)-4-coumarate + ATP + CoA = (E)-4-coumaroyl-CoA + AMP + diphosphate (RHEA:19641)
- biotin + ATP + CoA = biotinyl-CoA + AMP + diphosphate (RHEA:19681)
- 2-phenylacetate + ATP + CoA = phenylacetyl-CoA + AMP + diphosphate (RHEA:20956)
- (25R)-3alpha,7alpha-dihydroxy-5beta-cholestan-26-oate + ATP + CoA = (25R)-3alpha,7alpha-dihydroxy-5beta-cholestan-26-oyl-CoA + AMP + diphosphate (RHEA:21776)
- (25R)-3alpha,7alpha,12alpha-trihydroxy-5beta-cholestan-26-oate + ATP + CoA = (25R)-3alpha,7alpha,12alpha-trihydroxy-5beta-cholestan-26-oyl-CoA + AMP + diphosphate (RHEA:22976)
- 4-hydroxybenzoate + ATP + CoA = 4-hydroxybenzoyl-CoA + AMP + diphosphate (RHEA:23116)
- 4-hydroxybutanoate + ATP + CoA = 4-hydroxybutanoyl-CoA + AMP + diphosphate (RHEA:23128)
- acetate + ATP + CoA = acetyl-CoA + AMP + diphosphate (RHEA:23176)
- 4-chlorobenzoate + ATP + CoA = 4-chlorobenzoyl-CoA + AMP + diphosphate (RHEA:23220)
- cholate + ATP + CoA = choloyl-CoA + AMP + diphosphate (RHEA:23532)
- 3-hydroxybenzoate + ATP + CoA = 3-hydroxybenzoyl-CoA + AMP + diphosphate (RHEA:25070)
- 3-hydroxypropanoate + ATP + CoA = 3-hydroxypropanoyl-CoA + AMP + diphosphate (RHEA:26534)
- (R)-carnitine + ATP + CoA = (R)-carnitinyl-CoA + AMP + diphosphate (RHEA:28514)
- (25S)-3-oxocholest-4-en-26-oate + ATP + CoA = (25S)-3-oxocholest-4-en-26-oyl-CoA + AMP + diphosphate (RHEA:29291)
- crotonobetaine + ATP + CoA = crotonobetainyl-CoA + AMP + diphosphate (RHEA:30079)
- [(1R)-2,2,3-trimethyl-5-oxocyclopent-3-en-1-yl]acetate + ATP + CoA = [(1R)-2,2,3-trimethyl-5-oxocyclopent-3-enyl]acetyl-CoA + AMP + diphosphate (RHEA:33419)
- thiophene-2-carboxylate + ATP + CoA = thiophene-2-carbonyl-CoA + AMP + diphosphate (RHEA:34867)
- (E)-ferulate + ATP + CoA = (E)-feruloyl-CoA + AMP + diphosphate (RHEA:36251)
- (E)-caffeate + ATP + CoA = (E)-caffeoyl-CoA + AMP + diphosphate (RHEA:36299)
- a fatty acid + ATP + CoA = a fatty acyl-CoA + AMP + diphosphate (RHEA:38883)
- 3-[(3aS,4S,7aS)-7a-methyl-1,5-dioxo-octahydro-1H-inden-4-yl]propanoate + ATP + CoA = 3-[(3aS,4S,7aS)-7a-methyl-1,5-dioxo-octahydro-1H-inden-4-yl]propanoyl-CoA + AMP + diphosphate (RHEA:41640)
- 2-hydroxy-7-methoxy-5-methyl-1-naphthoate + ATP + CoA = 2-hydroxy-7-methoxy-5-methyl-1-naphthoyl-CoA + AMP + diphosphate (RHEA:41644)
- 3-(methylsulfanyl)propanoate + ATP + CoA = 3-(methylsulfanyl)propanoyl-CoA + AMP + diphosphate (RHEA:43052)
- chenodeoxycholate + ATP + CoA = chenodeoxycholoyl-CoA + AMP + diphosphate (RHEA:43764)
- 5-hydroxy-3-[(3aS,4S,5R,7aS)-7a-methyl-1,5-dioxo-octahydro-1H-inden-4-yl]propanoate + ATP + CoA = 3-[(3aS,4S,5R,7aS)-5-hydroxy-7a-methyl-1-oxo-octahydro-1H-inden-4-yl]propanoyl-CoA + AMP + diphosphate (RHEA:43832)
- 3-oxochol-4-en-22-oate + ATP + CoA = 3-oxochol-4-en-22-oyl-CoA + AMP + diphosphate (RHEA:43872)
- 3-hydroxy-9-oxo-9,10-seco-chola-1,3,5-trien-22-oate + ATP + CoA = 3-hydroxy-9-oxo-9,10-seco-chola-1,3,5-trien-22-oyl-CoA + AMP + diphosphate (RHEA:43876)
- (25S)-3beta-hydroxy-5-cholestenoate + ATP + CoA = (25S)-3beta-hydroxy-5-cholestenoyl-CoA + AMP + diphosphate (RHEA:43880)
- deoxycholate + ATP + CoA = deoxycholoyl-CoA + AMP + diphosphate (RHEA:47128)
- lithocholate + ATP + CoA = lithocholoyl-CoA + AMP + diphosphate (RHEA:47136)
- firefly L-luciferin + ATP + CoA = L-firefly luciferyl-CoA + AMP + diphosphate (RHEA:54748)
- (1S,2S)-OPC-8 + ATP + CoA = OPC8-CoA + AMP + diphosphate (RHEA:54888)
- (9S,13S,15Z)-12-oxophyto-10,15-dienoate + ATP + CoA = (10Z,15Z)-12-oxophytodienoyl-CoA + AMP + diphosphate (RHEA:54896)
- isophthalate + ATP + CoA = isophthalyl-CoA + AMP + diphosphate (RHEA:61636)
- salicylate + holo-[ACP] + ATP = salicyl-[ACP] + AMP + diphosphate (RHEA:61648)
- salicylate + ATP + CoA = 2-hydroxybenzoyl-CoA + AMP + diphosphate (RHEA:61668)
- nicotinate + ATP + CoA = nicotinyl-CoA + AMP + diphosphate (RHEA:64332)
- (E)-cinnamate + ATP + CoA = (E)-cinnamoyl-CoA + AMP + diphosphate (RHEA:64788)
- IC-asc-C9 + ATP + CoA = IC-asc-C9-CoA + AMP + diphosphate (RHEA:66240)
- IC-asc-C7 + ATP + CoA = IC-asc-C7-CoA + AMP + diphosphate (RHEA:66252)
- (4E,8E)-10-(4-hydroxy-6-methoxy-7-methyl-3-oxo-1,3-dihydro-2-benzofuran-5-yl)-4,8-dimethyldeca-4,8-dienoate + ATP + CoA = (4E,8E)-10-(4-hydroxy-6-methoxy-7-methyl-3-oxo-1,3-dihydro-2-benzofuran-5-yl)-4,8-dimethyldeca-4,8-dienoyl-CoA + AMP + diphosphate (RHEA:66700)
- (indol-3-yl)acetate + ATP + CoA = (indol-3-yl)acetyl-CoA + AMP + diphosphate (RHEA:69715)
- (E)-sinapate + ATP + CoA = (E)-sinapoyl-CoA + AMP + diphosphate (RHEA:72587)
- (E,E)-piperate + ATP + CoA = (E,E)-piperoyl-CoA + AMP + diphosphate (RHEA:73571)
- sulfoacetate + ATP + CoA = sulfoacetyl-CoA + AMP + diphosphate (RHEA:75003)

Enzymes curated in Swiss-Prot (1 proteins, 1 organisms):
- Piper nigrum (Black pepper): Piperic acid--CoA ligase (A0A6B9HER0; physiological direction left-to-right; experimental; PMID:31837062)

Literature: PMID:12805634, PMID:23258541
